Reaction catalysed:
- 7,8-dihydroxykynurenate + O2 = 5-(3-carboxy-3-oxoprop-1-en-1-yl)-4,6-dihydroxypyridine-2-carboxylate + H(+)
Rhea reactions: 7,8-dihydroxykynurenate + O2 = 5-(3-carboxy-3-oxoprop-1-en-1-yl)-4,6-dihydroxypyridine-2-carboxylate + H(+) (RHEA:23400)

This is EC 1.13.11.10, 7,8-dihydroxykynurenate 8,8a-dioxygenase.
Other names: 7,8-dihydroxykynurenate oxygenase
Class: Oxidoreductases (EC 1.-.-.-) > Acting on single donors with incorporation of molecular oxygen (oxygenases). The oxygen incorporated need not be derived from O2 (EC 1.13.-.-) > With incorporation of two atoms of oxygen (EC 1.13.11.-)
Comments:
- Formerly EC 1.13.1.10.
